papaverine biosynthesis (MetaCyc pathway)

10 reactions in ModelSEED biochemistry, ordered through shared intermediates.

1. S-Adenosyl-L-methionine + (+)-Reticuline <=> S-Adenosyl-homocysteine + H+ + Laudanine
  S-adenosyl-L-methionine:(S)-reticuline methyltransferase 7-O-methyltransferase, rxn14258; EC 2.1.1.-, 2.1.1.291
2. S-Adenosyl-L-methionine + Laudanine <=> S-Adenosyl-homocysteine + H+ + Laudanosine
  laudanine nethyltransferase, rxn44468
3. Laudanosine => (S)-tetrahydropapaverine
  unnamed reaction, rxn47533
4. Acceptor + (S)-tetrahydropapaverine <=> H+ + Donor-H2 + dihydropapaverine
  unnamed reaction, rxn45436
5. Acceptor + dihydropapaverine <=> Papaverine + Donor-H2
  unnamed reaction, rxn45434
6. Coclaurine + an unknown oxygen source <=> 6-O-Methylnorlaudanosoline
  unnamed reaction, rxn40788
7. S-Adenosyl-L-methionine + 6-O-Methylnorlaudanosoline <=> S-Adenosyl-homocysteine + H+ + Nororientaline
  S-Adenosyl-L-methionine:6-O-methylnorlaudanosoline 5'-O-methyltransferase, rxn03227; EC 2.1.1.121
8. S-Adenosyl-L-methionine + (S)-norlaudanine <=> S-Adenosyl-homocysteine + H+ + (S)-tetrahydropapaverine
  unnamed reaction, rxn40872
9. S-Adenosyl-L-methionine + (S)-Nororientaline <=> S-Adenosyl-homocysteine + H+ + (S)-norlaudanine
  unnamed reaction, rxn44216
10. S-Adenosyl-L-methionine + 6-O-Methylnorlaudanosoline <=> S-Adenosyl-homocysteine + H+ + (S)-Nororientaline
  unnamed reaction, rxn48459; EC 2.1.1.121

Classes: Isoquinoline and Benzylisoquinoline Alkaloid Biosynthesis; Alkaloid Biosynthesis; Nitrogen-Containing Secondary Compound Biosynthesis; Secondary Metabolite Biosynthesis